MNXR194694: reaction in the MetaNetX namespace

Reaction: diphosphate (MNXM11) + 2-methylpentanoyl-CoA (MNXM35315) + AMP (MNXM728294) = ATP (MNXM3) + 2-methylpentanoate (MNXM480635) + CoA (MNXM727276)
Mass and charge balanced.

The same reaction in each source database:
- Rhea 66996: 2-methylpentanoate + ATP + CoA = 2-methylpentanoyl-CoA + AMP + diphosphate
